References for The Tonoplast Nickel Ion Transporter (TpNiTr) Family (TC 3.F.5)

Gries, G.E. and G.J. Wagner. (1998). Association of nickel versus transport of cadmium and calcium in tonoplast vesicles of oat roots. Planta 204: 390-396.